Participants:
- L-leucyl-L-proline [Leu-Pro zwitterion] (outside): CHEBI:155847; formula C11H20N2O3, charge 0; SMILES CC(C)C[C@H]([NH3+])C(=O)N1CCC[C@H]1C(=O)[O-]
- H(+) [hydron] (outside): CHEBI:15378; formula H, charge 1; SMILES [H+]
- L-leucyl-L-proline [Leu-Pro zwitterion] (inside): CHEBI:155847; formula C11H20N2O3, charge 0; SMILES CC(C)C[C@H]([NH3+])C(=O)N1CCC[C@H]1C(=O)[O-]
- H(+) [hydron] (inside): CHEBI:15378; formula H, charge 1; SMILES [H+]
Reaction SMILES (left to right): CC(C)C[C@H]([NH3+])C(=O)N1CCC[C@H]1C(=O)[O-].[H+]>>CC(C)C[C@H]([NH3+])C(=O)N1CCC[C@H]1C(=O)[O-].[H+]
Status: approved, transport across a membrane, chemically balanced.

Enzymes curated in Swiss-Prot (5 proteins, 5 organisms):
- Homo sapiens (Human): SLC15A1, Solute carrier family 15 member 1 (P46059; physiological direction left-to-right; experimental; PMID:7896779)
- Canis lupus familiaris (Dog) (Canis familiaris): SLC15A1, Solute carrier family 15 member 1 (Q8WMX5; physiological direction left-to-right; by similarity)
- Mus musculus (Mouse): Slc15a1, Solute carrier family 15 member 1 (Q9JIP7; physiological direction left-to-right; by similarity)
- Oryctolagus cuniculus (Rabbit): SLC15A1, Solute carrier family 15 member 1 (P36836; physiological direction left-to-right; by similarity)
- Rattus norvegicus (Rat): Slc15a1, Solute carrier family 15 member 1 (P51574; physiological direction left-to-right; by similarity)

Literature: PMID:7896779

These participants make up RHEA:64424: L-leucyl-L-proline(out) + H(+)(out) = L-leucyl-L-proline(in) + H(+)(in)
Specific form of: a dipeptide(out) + H(+)(out) = a dipeptide(in) + H(+)(in) (RHEA:64392)
